IGF1R (insulin like growth factor 1 receptor)
Homo sapiens, PhosphoSitePlus kinase-substrate dataset

Notation: residue and position, then seven residues on each side, with modifiable residues in lower case

Substrates (10):
- ANXA2 (annexin A2): Y24 HstPPsAyGsVkAyt (in vivo)
- ESR1 (estrogen receptor 1): Y219 sIQGHNDyMCPATNQ in zf-C4 (in vivo and in vitro)
- H3C1 (H3 clustered histone 1): Y41 GVkkPHryrPGtVAL in Histone (in vivo and in vitro)
- IGF1R (insulin like growth factor 1 receptor): Y1161 FGMTRDIyEtDyyRk in PK_Tyr_Ser-Thr (in vivo and in vitro); Y1281 FREVsFyySEENKLP (in vitro); S982 SVNPEyFsAADVYVP (in vitro); Y980 yASVNPEyFsAADVY (in vitro); Y1165 RDIyEtDyyRkGGkG in PK_Tyr_Ser-Thr (in vivo and in vitro); Y1280 GFREVsFyySEENKL (in vitro); Y1166 DIyEtDyyRkGGkGL in PK_Tyr_Ser-Thr (in vitro)
- IRS1 (insulin receptor substrate 1): Y989 VPssRGDyMTMQMSC (in vitro); Y632 GRKGsGDyMPMsPKs (in vitro); Y941 EEtGtEEyMKMDLGP (in vitro); Y662 QRVDPNGyMMMsPsG (in vitro); Y896 EPKsPGEyVNIEFGS (in vitro); Y1179 GLENGLNyIDLDLVk (in vitro); Y732 LLPCTGDyMNMSPVG (in vitro)
- IRS4 (insulin receptor substrate 4): Y921 EADSSsDyVNMDFTk (in vivo); Y828 GQNDNsEyVPMLPGk (in vivo); Y847 GLDkEVSyNWDPKDA (in vivo); Y656 SGGRFRLyFCVDrGA (in vivo)
- PCNA (proliferating cell nuclear antigen): Y250 DMGHLkYyLAPkIED in PCNA_C (in vivo and in vitro); Y60 RSEGFDTyrCDRNLA in PCNA_N (in vivo and in vitro); Y133 LGIPEQEysCVVkMP in PCNA_C (in vivo and in vitro)
- PDPK1 (3-phosphoinositide dependent protein kinase 1): Y376 DEDCyGNyDNLLSQF (in vivo and in vitro); Y373 sEDDEDCyGNyDNLL (in vivo and in vitro)
- PTH1R (parathyroid hormone 1 receptor): Y494 ARsGsssySyGPMVS (in vivo)
- SIRPA (signal regulatory protein alpha): Y470 AsEDtLtyADLDMVH (in vivo and in vitro); Y496 PEPSFsEyASVQVPR (in vivo and in vitro)
